MNXR160213: reaction in the MetaNetX namespace

Reaction: protoporphyrin IX (MNXM1364476) + Menaquinol 8 (MNXM1368769) = MK-8 (MNXM1370053) + protoporphyrinogen IX (MNXM351)
Not balanced or not checked.

The same reaction in each source database:
- BiGG P9DH: 4 H+ + Menaquinol 8 + Protoporphyrin = Menaquinone 8 + Protoporphyrinogen IX
